GTF2B (Homo sapiens): relations recorded in Comparative Toxicogenomics Database
Gene-to-gene relations here were derived automatically, often by joining two papers through a shared chemical. They need not mean that one gene acts on the other.

GTF2B has its state changed by AQP7 [PMID 11972053, 32406909]; AQP9 [PMID 11972053, 19341753, 32406909]; AS3MT [PMID 28537708, 32406909]; CTSL [PMID 23968587, 32406909]; GSTO1 [PMID 16930657, 32406909]; PNP [PMID 12928150, 19248796, 32406909]; SLCO1B1 [PMID 16479312, 32406909].
GTF2B is affected by 1-chloro-2,4-dinitrobenzene [PMID 17374397]; 4-(ethoxymethylene)-2-phenyloxazol-5-one [PMID 17374397]; 4-hydroxynon-2-enal [PMID 12419474]; Benzo[ghi]perylene [PMID 35182551]; Copper [PMID 24690739]; Delta(9)-tetrahydrocannabinol [PMID 29691375]; Lactic Acid [PMID 30851411]; Resveratrol [PMID 12002526]; arsenite(3-) [PMID 32406909]; atrazine [PMID 22378314]; benzo[a]pyrene [PMID 27901495]; bisphenol A [PMID 32981897]; butanal [PMID 26079696]; caffeine [PMID 35688186]; copper(II) oxide [PMID 22077320]; copper(II) sulfate [PMID 19549813]; dicrotophos [PMID 28302478]; disulfiram [PMID 24690739]; doxorubicin [PMID 29803840]; ethyl methanesulfonate [PMID 23649840]; formaldehyde [PMID 23649840]; geraniol [PMID 27683099]; hydrogen peroxide [PMID 12419474]; isobutanol [PMID 29432896]; ivermectin [PMID 32959892].
GTF2B is affected by methyl methanesulfonate [PMID 23649840]; nickel sulfate [PMID 17374397]; paracetamol [PMID 17585979, 21420995, 33387578]; ribonucleotide; sulindac [PMID 11906190]; temozolomide [PMID 31758290]; thimerosal [PMID 27188386]; urethane [PMID 28818685].
GTF2B is in a complex with G3BP1; TBP [PMID 2247058, 9159119, 9305922, 9710619, 10619841, 11149922 and 1 more].